# L21_leader regulon

Organism: Streptococcus pyogenes M1 GAS
Source: RegPrecise 3
Regulator type: RNA regulatory element
Size: 3 genes in 1 operons
Method: comparative genomics reconstruction; positions are relative to the first gene's start codon

Regulated operons:
Operon rplU-ysxB-rpmA
  Element: ATCCTGTGCAACCGC... at -108 (score 50.1)
  rplU (SPy0819): LSU ribosomal protein L21p
  ysxB (SPy0821): FIG139598: Potential ribosomal protein
  rpmA (SPy0822): LSU ribosomal protein L27p

Biological process: Ribosome biogenesis
Regulator family: RF00559
Regulog: L21_leader - Streptococcaceae
